SynGO synapse annotation of Atp6v0a1
GO-CAM causal activity model. Organism: Rattus norvegicus.
Rationale: This annotation is part of a systematic annotation of all synaptic vesicle V-ATPases. Rationale: The luminal V-ATPase is known to be present in the membrane of synaptic vesicles where it drives the import of neurotransmitter molecules via a range of antiporter protein complexes (PMID:28383767). The mammalian V-ATPases consists of a peripheral V1 domain and an integral V0 domain (PMID: 16524922). Two-step differential centrifugation and a high-affinity effector protein SidK was used to purify mammalian V-ATPase subunit homologs from synaptic vesicles of rat brain. SDS-PAGE was used to isolate V-ATPase subunits (Fig1B and S1A) and was subjected to mass spectrometry for subunit identification (Fig1C and S1B). Cryogenic Electron Microscopy was used to yield 3D atomic maps of the V-ATPase V1 (Fig 1D, 2A, S5 and S7) and V0 subunits (Fig3A) and demonstrates that ATP6V0A1 is part of the V0 domain of mammalian V-ATPase. - Based on the known transmembrane topology of the protein, the "integral component of ... membrane" term was chosen.. Experimental description: Membranes enriched for synaptic vesicles were collected from adult Norwegian rat brains. SidK1-278-3xFLAG solution applied to agarose beads and centrifuged. The flow through was then subjected to SDS-PAGE, mass spectropmetry and cryoEM.

Annotated activities:
1. activity of Atp6v0a1 [PMID 32165585]
   occurs in: synaptic vesicle membrane [PMID 32165585]

Gene products: Atp6v0a1